Evolution of the mTOR pathway
Evolution of the TOR Pathway. Teunis J. P. van Dam, et al. J Mol Evol. 2011 Oct;73(3-4):209-220. PMC3236823, F2

Evolution of the mTOR pathway. We reconstructed the mTOR pathway based on literature. The indicated age of each gene is based on a reconstruction from phylogenetic profiles. For duplicate genes the outer circle denotes the time of duplication and the inner circle denotes the origin of the complete orthologous group. The regulation of TOR via insulin and TNFα are animal-specific additions onto an ancient TOR pathway. The invention of TSC1 in the animal and fungal ancestor allowed for new regulatory inputs onto TSC2. Duplications of an ancestral AGC kinase that gave rise to S6K, RSK, PKB and SGK played a significant role in the evolution of the TOR pathway

Text mining of the figure suggests these Homo sapiens genes: INSR, PTEN, PDK1, SGK1, TNF, GSK3B, TSC1, TSC2, HERC1, RHEB, PLD1, MAP4K3, MTOR, RICTOR
